Possible Homo sapiens genes, matched automatically to the figure's text: CXCL10, CCL20, STAT3, CXCR3, NDUFA13
Possible Mus musculus genes, matched automatically to the figure's text: T2, Cxcl10, Ccl20, Stat3, Cxcr3

Caption: Role of CD4+ T cell. Different sets of CD4+ T cells including Th1, Th2, Th17, Th22, Treg cells involve in the regulation of NASH and NASH-induced HCC mainly through secretion of cytokines and interaction with other cells. Th1 cells are featured with secretion of IFN-γ, which can further induce apoptosis and cell cycle arrest of hepatocyte, activation of kupffer cells (KCs), production of CXCL20 and chemotaxis of CXCR3+ T cells in a CXCL10-dependent manner, thus accelerating the evolution of NASH. The exact role of Th2 cells releasing IL-4/13/15 in NASH remains controversial, on one hand, they play an anti-inflammatory part in NASH, on the other hand, they aggravate fibrosis in NASH. Moreover, there still have some debate over the effect of Th17 cells on NASH. Th17 cells can secret IL-17 which result in recruitment of macrophages via releasement of CXCL10, activation of HSC, upregulation of pro-fibrotic genes and lipotoxic effect of FFAs in a JNK-dependent way, thus facilitating the development of NASH. However, several researches have demonstrated that functional blockade of IL-17 enhances NAFLD. Th22 cells characterized by release of IL-22 have been verified as a protective factor of NASH. Th22 cells can suppress lipotoxicity and inflammation through PI3K/Akt and STAT3 pathway respectively. What’s more, MT, an anti-oxidant enzyme, can be upregulated by Th22 cells which further restrains hepatic oxidative stress and inflammatory function of hepatocyte-derived extra cellular vesicles. Meanwhile, Th22 cells involve in upregulation of anti-apoptosis genes and downregulation of genes associated with lipid biosynthesis. Treg cells play a complex role in NASH, they can not only promote fibrosis through release of TGF-β, but also inhibit fibrosis via secretion of IL-10. Treg cells lead to exacerbation of NASH-induced HCC through suppression of tumor-infiltrating CD8+ T cells and Th1 cells. Th1 cells have been identified as anti-tumor cells through release of IFN-γ, meanwhile Th17 cells have been recognized as pro-tumor cells in NASH-induced HCC. However, a recent study indicated that a predominant Th1 inflammatory pattern contributes to HCC while shifting to a Th17 inflammatory pattern inhibits tumor progression. The exact role of each subset of CD4+ T cells in NASH and NASH-induced HCC need further investigation.
Paper: Crucial role of T cells in NAFLD-related disease: A review and prospect. Tianyu Mao, et al. Front Endocrinol (Lausanne). 2022;13:1051076. PMC9705593, F1
Pathway figure: Crucial role of T cells in NAFLD-related disease: A review and prospect
